Recon3D: Vitamin B6 metabolism
Organism: Homo sapiens
11 reactions and 4 genes.

1. Hypothetical Enyme, EC 3.1.3.74
   Water + Pyridoxamine 5-Phosphate => Orthophosphate + Pyridoxamine  (cytosol)
   Genes: PDXP
   Evidence: PMID 14522954, 6380540

2. Pyridoxamine:Oxygen Oxidoreductase (Deaminating), EC 1.4.3.5
   Water + Oxygen + Pyridoxamine => Hydrogen Peroxide + Ammonium + Pyridoxal  (cytosol)
   Genes: PNPO
   Evidence: PMID 6088736, 9601034

3. Pyridoxal Dehydrogenase, EC 1.2.3.1
   Water + Oxygen + Pyridoxal => Hydrogen Peroxide + 4-Pyridoxate  (cytosol)
   Genes: AOX1
   Evidence: PMID 6380540

4. Pyridoxal Kinase, EC 2.7.1.35
   Adenosine Triphosphate + Pyridoxal => Proton + Adenosine Diphosphate + Pyridoxal 5-Phosphate  (cytosol)
   Genes: PDXK

5. Pyridoxal 5-Phosphate Phosphatase, EC 3.1.3.74
   Water + Pyridoxal 5-Phosphate => Orthophosphate + Pyridoxal  (cytosol)
   Genes: PDXP
   Evidence: PMID 14522954, 6380540

6. Pyridoxamine Kinase, EC 2.7.1.35
   Adenosine Triphosphate + Pyridoxamine => Proton + Adenosine Diphosphate + Pyridoxamine 5-Phosphate  (cytosol)
   Genes: PDXK

7. Pyridoxamine 5'-Phosphate Oxidase, EC 1.4.3.5
   Water + Oxygen + Pyridoxamine 5-Phosphate => Hydrogen Peroxide + Ammonium + Pyridoxal 5-Phosphate  (cytosol)
   Genes: PNPO
   Evidence: PMID 6380540

8. Pyridoxine 5'-Phosphate Oxidase, EC 1.4.3.5
   Oxygen + Pyridoxine 5-Phosphate => Hydrogen Peroxide + Pyridoxal 5-Phosphate  (cytosol)
   Genes: PNPO
   Evidence: PMID 15182361, 6380540

9. Pyridoxine 5-Phosphate Phosphatase, EC 3.1.4.4
   Water + Pyridoxine 5-Phosphate => Orthophosphate + Pyridoxine  (cytosol)
   Genes: PDXP
   Evidence: PMID 14522954, 6380540

10. Pyridoxine:Oxygen Oxidoreductase (Deaminating), EC 1.1.3.12
   Oxygen + Pyridoxine => Hydrogen Peroxide + Pyridoxal  (cytosol)
   Genes: PNPO
   Evidence: PMID 6088736, 9601034

11. Pyridoxine Kinase, EC 2.7.1.35
   Adenosine Triphosphate + Pyridoxine => Proton + Adenosine Diphosphate + Pyridoxine 5-Phosphate  (cytosol)
   Genes: PDXK